MNXR206923: reaction in the MetaNetX namespace

Reaction: Alditol 6-phosphate (MNXM1104464) + NADP(+) (MNXM5) = H(+) (MNXM1) + L-sorbose 1-phosphate (MNXM722989) + NADPH (MNXM738702)
Mass and charge balanced.
Compounds:
- Alditol 6-phosphate (MNXM1104464; keggC:C02810), C6H15O9P, charge 0, SMILES O=P(O)(O)OCC(O)C(O)C(O)C(O)CO
- NADP(+) (MNXM5; chebi:58349), C21H25N7O17P3, charge -3, SMILES NC(=O)C1=CC=C[N+]([C@@H]2O[C@H](COP(=O)([O-])OP(=O)([O-])OC[C@H]3O[C@@H](N4C=NC5=C4N=CN=C5N)[C@H](OP(=O)([O-])[O-])[C@@H]3O)[C@@H](O)[C@H]2O)=C1
- H(+) (MNXM1; mnx:PROTON), H, charge 1, SMILES [H+]
- L-sorbose 1-phosphate (MNXM722989; chebi:38342), C6H13O9P, charge 0, SMILES O=C(COP(=O)(O)O)[C@@H](O)[C@H](O)[C@@H](O)CO
- NADPH (MNXM738702; chebi:57783), C21H26N7O17P3, charge -4, SMILES NC(=O)C1=CN([C@@H]2O[C@H](COP(=O)([O-])OP(=O)([O-])OC[C@H]3O[C@@H](N4C=NC5=C4N=CN=C5N)[C@H](OP(=O)([O-])[O-])[C@@H]3O)[C@@H](O)[C@H]2O)C=CC1

The same reaction in each source database:
- VMH SRBL1PR: Nicotinamide adenine dinucleotide phosphate - reduced + L-Sorbose 1-phosphate => Nicotinamide adenine dinucleotide phosphate + D-Sorbitol 6-phosphate
